Kinetic measurements of one enzymatic reaction
Mycobacterium tuberculosis: beta-lactamase (EC 3.5.2.6).
  forward direction; rate law Michaelis-Menten; pH 6, 37 °C; concentration(Cefamandole) 1.11e-05 to 0.0001 M, Km(Cefamandole) 0.000282 M, Vmax 3.333e-06 mol s^-1 g^-1
Mycobacterium tuberculosis: beta-lactamase (EC 3.5.2.6), blaC (A5U493). Source: Recombinant expression and characterization of the major beta-lactamase of Mycobacterium tuberculosis (PMID 9624479).
  forward direction; rate law Michaelis-Menten; recombinant; pH 6, 37 °C; Vmax 0.0007167 mol s^-1 g^-1, Km(Cefamandole) 0.000645 M, kcat 22 s^-1
  forward direction; rate law Michaelis-Menten; pH 6, 37 °C; Vmax 1.067e-05 mol s^-1 g^-1, Km(Cefamandole) 0.000566 M, concentration(Cefamandole) 1.11e-05 to 0.0001 M
Mycobacterium tuberculosis: beta-lactamase (EC 3.5.2.6), blaC (P9WKD3). Source: Irreversible inhibition of the Mycobacterium tuberculosis beta-lactamase by clavulanate (PMID 17915954).
  forward direction; rate law Michaelis-Menten; recombinant; Km(Cefamandole) 0.000184 ± 1.5e-05 M, kcat 58.33 ± 5 s^-1, concentration(unknown compound) 1.7e-09 to 3e-07 M, kcat/Km(Cefamandole) 3.167e+05 ± 3.333e+04 M^-1 s^-1
Serratia fonticola: beta-lactamase (EC 3.5.2.6), P80545. Source: Characterization and amino acid sequence analysis of a new oxyimino cephalosporin-hydrolyzing class A beta-lactamase from Serratia fonticola CUV (PMID 9300809).
  forward direction; rate law Michaelis-Menten; recombinant; pH 7, 37 °C; kcat/Km(Cefamandole) 3.05e+07 M^-1 s^-1, kcat 6105 s^-1, Km(Cefamandole) 0.0002 M
Staphylococcus aureus: beta-lactamase (EC 3.5.2.6), blaZ (P00807). Source: Characterization of four beta-lactamases produced by Staphylococcus aureus (PMID 1605608).
  forward direction; pH 6, 37 °C; concentration(Cefamandole) 1.11e-05 to 0.0001 M, Km(Cefamandole) 5e-06 ± 1.3e-06 M, kcat 0.057 ± 0.001 s^-1
  forward direction; pH 6, 37 °C; concentration(Cefamandole) 1.11e-05 to 0.0001 M, Km(Cefamandole) 6e-06 ± 3e-07 M, kcat 0.357 ± 0.003 s^-1
  forward direction; pH 6, 37 °C; Km(Cefamandole) 6.5e-06 ± 1.7e-06 M, concentration(Cefamandole) 1.11e-05 to 0.0001 M, kcat 0.302 ± 0.016 s^-1
  forward direction; pH 6, 37 °C; kcat 0.049 ± 0.003 s^-1, concentration(Cefamandole) 1.11e-05 to 0.0001 M, Km(Cefamandole) 3.2e-06 ± 6e-07 M

Reaction: H2O + Cefamandole <-> Substituted beta-amino acid (SABIO-RK)
MetaNetX Reaction: MNXR133888